CATSPER2: pathway-derived functional interactions
Reactome functional interaction network. Organism: Homo sapiens.

CATSPER2 is functionally linked, without direction, to [same complex] CATSPERB, CATSPERD, CATSPERG.